Organism: Homo sapiens

Complexes listed under this subunit:
1. BRE1 E3 ubiquitin ligase complex: RNF40, [this subunit] [ComplexPortal; PMID 16307923, 14755292, 35954248, 31152661]

Subunit: RNF20